2'-5' oligoadenylate synthase
Rhea reaction RHEA:34407

Enzyme classification: EC 2.7.7.84, 2'-5' oligoadenylate synthase
Equation: 3 ATP = 5'-triphosphoadenylyl-(2'->5')-adenylyl-(2'->5')-adenosine + 2 diphosphate
Left side:
- 3 x ATP [ATP(4−)]: CHEBI:30616; formula C10H12N5O13P3, charge -4; SMILES Nc1ncnc2c1ncn2[C@@H]1O[C@H](COP(=O)([O-])OP(=O)([O-])OP(=O)([O-])[O-])[C@@H](O)[C@H]1O
Right side:
- 5'-triphosphoadenylyl-(2'->5')-adenylyl-(2'->5')-adenosine [pppA2'p5'A2'p5'A]: CHEBI:67143; formula C30H34N15O25P5, charge -6; SMILES Nc1ncnc2c1ncn2[C@@H]1O[C@H](COP(=O)([O-])O[C@@H]2[C@H](O)[C@@H](COP(=O)([O-])O[C@@H]3[C@H](O)[C@@H](COP(=O)([O-])OP(=O)([O-])OP(=O)([O-])[O-])O[C@H]3n3cnc4c(N)ncnc43)O[C@H]2n2cnc3c(N)ncnc32)[C@@H](O)[C@H]1O
- 2 x diphosphate [diphosphate(3−)]: CHEBI:33019; formula HO7P2, charge -3; SMILES O=P([O-])([O-])OP(=O)([O-])O
Reaction SMILES (left to right): NC1=NC=NC2=C1N=CN2[C@@H]1O[C@H](COP(=O)([O-])OP(=O)([O-])OP(=O)([O-])[O-])[C@@H](O)[C@H]1O.NC1=NC=NC2=C1N=CN2[C@@H]1O[C@H](COP(=O)([O-])OP(=O)([O-])OP(=O)([O-])[O-])[C@@H](O)[C@H]1O.NC1=NC=NC2=C1N=CN2[C@@H]1O[C@H](COP(=O)([O-])OP(=O)([O-])OP(=O)([O-])[O-])[C@@H](O)[C@H]1O>>NC1=NC=NC2=C1/N=C\N2[C@@H]1O[C@H](COP(=O)([O-])O[C@@H]2[C@H](O)[C@@H](COP(=O)([O-])O[C@@H]3[C@H](O)[C@@H](COP(=O)([O-])OP(=O)([O-])OP(=O)([O-])[O-])O[C@H]3N3/C=N\C4=C3N=CN=C4N)O[C@H]2N2/C=N\C3=C2N=CN=C3N)[C@@H](O)[C@H]1O.O=P([O-])([O-])OP(=O)([O-])O.O=P([O-])([O-])OP(=O)([O-])O
Status: approved, chemically balanced.
Gene Ontology function: GO:0001730 2'-5'-oligoadenylate synthetase activity
Cross-references: MetaCyc RXN-13648; KEGG R10909

Enzymes curated in Swiss-Prot (13 proteins, 5 organisms):
- Homo sapiens (Human): OAS1, 2'-5'-oligoadenylate synthase 1 (P00973; experimental; PMID:10464285, PMID:12799444, PMID:23319625, PMID:25775560, PMID:3753689, PMID:3754863, PMID:9407111); OAS2, 2'-5'-oligoadenylate synthase 2 (P29728; experimental; PMID:10464285, PMID:11682059, PMID:11986302, PMID:9880569); OAS3, 2'-5'-oligoadenylate synthase 3 (Q9Y6K5; physiological direction left-to-right; experimental; PMID:25775560, PMID:9880533)
- Mus musculus (Mouse): Oas2, 2'-5'-oligoadenylate synthase 2 (E9Q9A9; experimental; PMID:15865429, PMID:29117179); Oas1a, 2'-5'-oligoadenylate synthase 1A (P11928; physiological direction left-to-right; experimental; PMID:12396720, PMID:15899864, PMID:2171206, PMID:27663720); Oas3, 2'-5'-oligoadenylate synthase 3 (Q8VI93; physiological direction left-to-right; experimental; PMID:12396720); Oasl2, 2'-5'-oligoadenylate synthase-like protein 2 (Q9Z2F2; physiological direction left-to-right; experimental; PMID:12799444)
- Sus scrofa (Pig): OAS1, 2'-5'-oligoadenylate synthase 1 (Q29599; physiological direction left-to-right; experimental; PMID:14636576)
- Bos taurus (Bovine): OAS2, 2'-5'-oligoadenylate synthase 2 (F1N3B8; by similarity)
- Rattus norvegicus (Rat): Oas1a, 2'-5'-oligoadenylate synthase 1A (Q05961; physiological direction left-to-right; by similarity); Oas3, 2'-5'-oligoadenylate synthase 3 (Q5MYT7; physiological direction left-to-right; by similarity); Oasl2, 2'-5'-oligoadenylate synthase-like protein 2 (Q5MYT9; physiological direction left-to-right; by similarity); Oas2, 2'-5'-oligoadenylate synthase 2 (Q5MYU0; by similarity)

Literature: PMID:23319625, PMID:14636576, PMID:272640, PMID:12799444, PMID:17408844, PMID:456356
